Pathway figure: Mitochondria control store‐operated Ca2+ entry through Na+ and redox signals
Paper: Mitochondria control store‐operated Ca2+ entry through Na+ and redox signals. Tsipi Ben‐Kasus Nissim, et al. EMBO J. 2017 Mar 15;36(6):797-815. PMC5350565, Figure 9
Automatic matches of the figure's words to Homo sapiens gene names (unchecked): STIM1, SLC8B1, BRD2

Caption: A schematic illustration of the Na+ and Ca2+signaling networks involving NCLX and SOCE cross talk. Ca2+ depletion of intracellular stores activates store‐operated Ca2+ entry (SOCE) pathway mediated through the highly Ca2+ selective, Ca2+ release‐activated Ca2+ (CRAC) currents. SOCE activation involves interaction upon store depletion of the endoplasmic reticulum (ER) Ca2+ STIM1 with the plasma membrane channel protein Orai1. Upon store depletion, rise of cytosolic Na+ also occurs, apparently, reflecting the activation of non‐selective transient potential channel canonical (TRPC) channel isoforms. Cytosolic Na+ is required for powering NCLX to activate mitochondrial Ca2+ efflux, thus ensuring proper mitochondrial Ca2+ shuttling. This tight regulation by NCLX of mitochondrial matrix Ca2+ homeostasis prevents the excessive Ca2+ rise in mitochondrial matrix that would otherwise lead to increases in mitochondrial reactive oxygen species (ROS) and subsequent inhibition of SOCE via oxidation of a reactive cysteine at position C195 on an extracellular loop of Orai1.
